Caption: Metabolic activation is considered to be a critical step for styrene-induced pulmonary toxicity. The main pathway to metabolize styrene is the epoxidation of the vinyl group to styrene-7,8-oxide (styrene oxide, SO, 2, ) catalyzed by cytochromes P450. The resulting styrene oxide is further hydrated to styrene glycol (SG, 3) or conjugated with glutathione to glutathione conjugates., Styrene oxide is both mutagenic and carcinogenic., It is thought to be one of the major toxic styrene metabolites. Aromatic hydroxylation is another metabolism pathway of styrene, which leads to the formation of 2-vinylphenol (2-VP, 4), 3-vinylphenol (3-VP, 5), and 4-vinylphenol (4-VP, 6) (). Metabolic hydroxylation of styrene to 4-VP has been well studied in vitro and in vivo.,– Recently, Linhart et al. and our group characterized 2-VP and 3-VP as styrene metabolites in mice., We found 2-VP was the major isomer among the VP metabolites detected in mouse liver and lung microsomes. 4-VP has been reported more toxic than SO,, and our earlier study also showed that 4-VP was more toxic than 2-VP and 3-VP in mice. The VPs were further metabolized to the corresponding hydroxystyrene oxides, vinylcatechols, and/or vinylhydroquinone in mouse microsomes, but whether these metabolites cause cytotoxicity remains unclear.
Paper: Metabolism of styrene to styrene oxide and vinylphenols in cytochrome P450 2F2- and P450 2E1-knockout mouse liver and lung microsomes. Shuijie Shen, et al. Chem Res Toxicol. ;27(1):27-33. PMC4041473, S1
Pathway figure: Metabolic activation is considered to be a critical step for styrene-induced pulmonary toxicity
